U5 snRNP (U5 snRNP [nucleoplasm])
Signalling relations curated in SPIKE. Organism: Homo sapiens.
Generated from Reactome U5_snRNP__nucleoplasm_1

- Complex with members: SNRNP200, DDX23, TXNL4A, PRPF8, EFTUD2, snRNP Sm core complex, SNU13, LSM2, SNRNP40, PRPF6
- Member of: Spliceosomal active C complex with lariat containi (complex)